Oprm1 (MGI:MGI:97441)
GO-CAM causal activity model. Organism: Mus musculus.

Annotated activities:
- Oprm1 has G protein-coupled opioid receptor activity [direct assay: PMID 8738226]
- Oprm1 acts causally upstream of or within adenylate cyclase-inhibiting G protein-coupled receptor signaling pathway [direct assay: PMID 8738226]
- Oprm1 acts causally upstream of or within adenylate cyclase-activating dopamine receptor signaling pathway [direct assay: PMID 8738226]
- Oprm1 acts causally upstream of or within locomotory behavior [genetic interaction: PMID 12574430]
Other statements:
- Oprm1 (located in membrane) [direct assay: PMID 8738226]